Ortholog: exo-alpha-bergamotene synthase
KEGG ortholog K22034
Symbol: BERS
EC: 4.2.3.81
